# HSPB2
Organism: Homo sapiens

Complexes listed under this subunit:
HSPB3 x3, HSPB2 x9 [PDB; PDB:6f2r]